D-3-HYDROXYACYL-COA (cpd26802) in ModelSEED biochemistry

formula C25H37N7O18P3RS, charge -4; SMILES *C[C@@H](O)CC(=O)SCCNC(=O)CCNC(=O)[C@H](O)C(C)(C)COP(=O)([O-])OP(=O)([O-])OC[C@H]1O[C@@H](n2cnc3c(N)ncnc32)[C@H](O)[C@@H]1OP(=O)([O-])[O-]

Synonyms: a 2,3,4-saturated (3R)-3-hydroxyacyl-CoA; a cis-3-hydroxyacyl-CoA; a D-3-hydroxyacyl-CoA; a long-chain (3R)-3-hydroxyacyl-CoA; a long-chain 3-hydroxyacyl-CoA; a long-chain cis-3-hydroxyacyl-CoA; a long-chain(R)-hydroxyacyl-CoA; a long-chainD-3-hydroxyacyl-CoA

MetaCyc D-3-HYDROXYACYL-COA, Long-Chain-3-Hydroxyacyl-CoAs

Formed in:
- CoA + (R)-3-Hydroxyacyl-[acyl-carrier protein] <=> ACP + D-3-HYDROXYACYL-COA (rxn22134, EC 2.4.1.-)
Consumed in:
- D-3-HYDROXYACYL-COA <=> L-3-HYDROXYACYL-COA (rxn20483, EC 5.1.2.3)
- NADP + D-3-HYDROXYACYL-COA <=> NADPH + H+ + 3-KETOACYL-COA (rxn23529, EC 1.1.1.36)
- D-3-HYDROXYACYL-COA <=> H2O + TRANS-D2-ENOYL-COA (rxn24390, EC 4.2.1.119, 4.2.1.17)
- D-3-HYDROXYACYL-COA <=> H2O + Cis-2-enoyl-CoAs (rxn24473, EC 4.2.1.17)
- NAD + D-3-HYDROXYACYL-COA <=> NADH + H+ + 3-KETOACYL-COA (rxn44929)
- D-3-HYDROXYACYL-COA <=> CoA (rxn60326)